Shikimate kinase (gene AROK, UniProt Q8A2B2, HMDBP12919); also called SK

Organism: Bacteroides thetaiotaomicron VPI-5482
EC: 2.7.1.71
Specific function: Catalyzes the specific phosphorylation of the 3-hydroxyl group of shikimic acid using ATP as a cosubstrate.
Domains: SKI (PF01202)

Associated metabolites:
D-Erythrose

Pathways:
Biosynthesis of amino acids (map01230); Biosynthesis of secondary metabolites (map01110); chorismate biosynthesis; Phenylalanine, tyrosine and tryptophan biosynthesis (map00400)

Gene Ontology:
Biological process: cellular amino acid biosynthetic process; aromatic amino acid family biosynthetic process; chorismate biosynthetic process
Cellular component: cytosol
Molecular function: magnesium ion binding; ATP binding; shikimate kinase activity

References:
PMID 12663928